large subunit ribosomal protein L36e
KEGG ortholog K02920
Symbol: RP-L36e, RPL36

## Pathways
  Ribosome (map03010)
  Coronavirus disease - COVID-19 (map05171)

## Functional classification
  KEGG Orthology (KO) > Brite Hierarchies > Protein families: genetic information processing > Ribosome
  Ribosome > Ribosomal proteins > Eukaryotes > Large subunit
  Ribosomal proteins [br01610.html] > Ribosomal proteins in prokaryotes and eukaryotes

## Genes in model organisms
  Homo sapiens (human): RPL36
  Mus musculus (house mouse): Rpl36
  Drosophila melanogaster (fruit fly): RpL36
  Caenorhabditis elegans (nematode): rpl-36
  Saccharomyces cerevisiae (budding yeast): RPL36A, RPL36B
  Arabidopsis thaliana (thale cress): AT2G37600, AT3G53740, AT5G02450
  Rattus norvegicus (rat): Rpl36l6, Rpl36l5, Rpl36l3, Rpl36l2, 100910888, Rpl36l7, 120096659, 120099957, Rpl36l1, Rpl36
  Danio rerio (zebrafish): rpl36
  Schizosaccharomyces pombe (fission yeast): rpl3601, rpl3602
  Oryza sativa japonica (Japanese rice): 4327391, 4339011

## Cross-references
  GO: 0022625

## References
  Odintsova TI et al. Characterization and analysis of posttranslational modifications of the human large cytoplasmic ribosomal subunit proteins by mass spectrometry and Edman sequencing. J Protein Chem 22:249-58 (2003) doi:10.1023/a:1025068419698
